MIBiG BGC0003123: Roseovertin

Organism: Streptomyces roseoverticillatus  (NCBI taxon 66429)
Biosynthetic class: ribosomal, RiPP (RiPP type Cyptide)
Locus: WP_157848581.1. Evidence linking the locus to the compound: Heterologous expression [url:https://doi.org/10.1021/jacs.3c07140]
Annotation: completeness complete, quality low, entry retired (validation failed).

Compounds
- Roseovertin: C39H57N9O8, 779.4300 Da; class Macrocyclic; SMILES N[C@@H](CC1=CNC2=C1C=CC(O)=C2N3C=C4N=C3)C(N[C@H](C(N[C@H](C(N[C@@H](C(N[C@H](C(N[C@@H](C(O)=O)[C@H](CC)C)=O)C(C)C)=O)C4)=O)CC(C)C)=O)C(C)C)=O; bioactivity: anti-Gram-negative at 128.0 µg/mL, anti-Gram-positive at 128.0 µg/mL, antifungal at 128.0 µg/mL; structure evidence: NMR [doi:10.1021/jacs.3c07140]

Enzyme order: P450 medaited Trp C-7′-to-His N-τ crosslink => Roseovertin (N[C@@H](CC1=CNC2=C1C=CC(O)=C2N3C=C4N=C3)C(N[C@H](C(N[C@H](C(N[C@@H](C(N[C@H](C(N[C@@H](C(O)=O)[C@H](CC)C)=O)C(C)C)=O)C4)=O)CC(C)C)=O)C(C)C)=O) [doi:10.1021/jacs.3c07140]

References: url:https://doi.org/10.1021/jacs.3c07140, doi:10.1021/jacs.3c07140